SynGO synapse annotation of Rps14
Organism: Mus musculus
Type: Gene Ontology causal activity model
Rationale: 14/5/2018 Pim rule: NAS_CPLX_1 rationale: Polyribosomes are present in dendritic spines (PMID:12165474, electron microscopy). RS14 is a generally accepted constituent of the ribosome. No functions of RS14 are known independent from the ribosomal complex. Inference to term 'ribosome (GO:0005840)' part_of 'postsynapse (GO:0098794)' is trivial. C_ref CC: PMID:12165474 (dendritic spine head) P_inf CC: SynGO ID #3207 P_inf CC additional: - Biesemann et al.(2014), PMID:24413018, TableS1, prep:synapse - Bayes et al.(2012), PMID:23071613, TableS1, prep:psd - Takamori et al.(2006), PMID:17110340, TableS1, prep:sv - Distler et al.(2014), PMID:25211037, Table S1, prep:synapse - Fernandez et al.(2009), PMID:19455133, TableS1, prep:psd Complex membership: RS14 protein is a fixed member of the 40S ribosomal subunit complex. - Shown in crystal structure (PMID:28138070, see Fig.1, name: us11) - GO annotations to 'structural constituent of ribosome' (ISO and IEA). Experimental description: "In-depth protein profiling of the postsynaptic density from mouse hippocampus using data-independent acquisition proteomics."
Gene products: Rps14

Annotated activities:
1. activity of Rps14 [author statement without traceable support: PMID 25211037]
   occurs in: ribosome (part of postsynapse) [PMID 25211037]